A drug

Properties
- Formula: C17H22N2O. C4H6O4
- Exact mass: 388.1998
- Mol weight: 388.46

Efficacy
- Sedative-hypnotic, H1 receptor antagonist

Targets
- HRH1

Pathways of the targets
- Neuroactive ligand-receptor interaction (hsa04080)
- Inflammatory mediator regulation of TRP channels (hsa04750)

Interactions
- Drug interaction

Class
- Anti-allergic agent
- DG01557  Histamine receptor antagonist
- DG01482  Histamine receptor H1 antagonist

This drug is Doxylamine succinate (USP).
KEGG drug D02327
Also called: Decapryn (TN)

Classification
- Anatomical Therapeutic Chemical (ATC) classification > R RESPIRATORY SYSTEM > R06 ANTIHISTAMINES FOR SYSTEMIC USE > R06A ANTIHISTAMINES FOR SYSTEMIC USE > R06AA Aminoalkyl ethers > R06AA09 Doxylamine
- Drug groups > Anti-allergic agent > DG01557  Histamine receptor antagonist > DG01482  Histamine receptor H1 antagonist > DG01096  Doxylamine
- Target-based classification of drugs > G Protein-coupled receptors > Rhodopsin family > Histamine > HRH1
- Rx-to-OTC switch list in the USA [br08315.html]

Comment
- Same as: C19414
- ATC code: R06AA09
- Chemical structure group: DG01096
- Product (mixture): D10357<US>

Cross-references
- CAS: 562-10-7
- PubChem: 7849386
- ChEBI: 82461
- LigandBox: D02327
- NIKKAJI: J252.849E
